Pathway: 2-dehydro-3-deoxy-D-gluconate degradation
Organism: Pseudomonas putida (Arthrobacter siderocapsulatus)

Class: Carbohydrate acid metabolism

Sub-pathway: D-glyceraldehyde 3-phosphate and pyruvate from 2-dehydro-3-deoxy-D-gluconate
Step 2 of 2: 2-dehydro-3-deoxy-phosphogluconate aldolase, gene eda, UniProt P00885, EC 4.1.2.14
  2-dehydro-3-deoxy-6-phospho-D-gluconate = D-glyceraldehyde 3-phosphate + pyruvate [RHEA:17089]
  Evidence for the pathway: by similarity
